Candidate Homo sapiens genes, from OCR of the figure and alias matching: PTEN, TSC1, TSC2, RHEB

Caption: Schematic of the canonical PI3K/AKT signaling pathway. Light blue arrows denote the activating signal transduction events between the members of a particular pathway (shown as circles of different color). Red crossbars denote the inhibitory events. Upon activation of RTK (receptor tyrosine kinase), PI3K (phosphatidylinositol 3-kinase) phosphorylates and produces PIP3 (phosphatidylinositol (3,4,5)) from PIP2 (phosphatidylinositol (4,5) bisphosphate). PTEN (phosphatase) promotes the reverse reaction thus negatively regulates the pathway. PIP3 facilitates the phosphorylation of AKT (protein kinase B). Activating AKT phosphorylates different target proteins and mediates multiple cellular events and processes such as cell cycle, metabolism, survival, apoptosis, etc. Schematic representation of an alternative non-AKT-dependent activation pathway via the Ras/MAPK signaling. Upon exposure of cancer cells to extracellular signals sensed by RTKs, the signal is transferred via the Grb2/SOS protein complex to specific receptor(s) rat sarcoma virus (Ras), which binds GTP and recruits a protein kinase, rapidly accelerated fibrosarcoma (Raf). The latter relays the signal to another kinase, mitogen-activated protein kinase kinase (MEK), followed by the transfer to yet another kinase, extracellular signal-regulated kinase (ERK). ERK mediates a variety of cellular events via phosphorylation of a number of transcription factors (cell cycle, survival, apoptosis, etc.). AKT phosphorylates TSC2, which forms a functional complex with TSC1. Phosphorylation of TSC2 impairs the ability of the TSC1-TSC2 complex to act as a GAP toward the small GTPase Rheb. Rheb-GTP potently activates mTORC1. Phosphorylation of PRAS40 by Akt and by mTORC1 itself results in dissociation of PRAS40 from mTORC1 and may relieve an inhibitory constraint on mTORC1 activity. Only the key upstream phosphorylation events are shown.
Paper: The Role of PTEN in Epithelial–Mesenchymal Transition. Olga Fedorova, et al. Cancers (Basel). 2022 Aug;14(15):3786. PMC9367281, F1
Pathway figure: PTEN in Epithelial–Mesenchymal Transition
